Organism: Drosophila melanogaster
Source: DroID transcription factor to gene interactions

Targets from modENCODE-24-JAN-11 (2434):
CG3436, CycD, Ir48c, CG1265, sdt, Vps33B, Asciz, sty, mir-13b-1, gem, CG13018, CtsL4, Mad, ago, CG13427, hoka, scra, lobo, CG15382, Gbs-70E, dlg1, CG16700, FBgn0001974, CG9067, Dup99B,
brwl, CG9837, gkt, CtsL1, Sec23, sotv, Snrk, CG32182, Mtr4, croc, Cdc23, Sod2, Mtpbeta, CG31922, CG43901, CG3216, tko, Alg12, fz2, Vhl, E2f1, ind, CG3517, Nrx-IV, l(3)L1231,
BobA, CG18269, Nuak, CG10026, dia, CG11583, CG13398, CG4210, shot, CG6149, Rtnl1, phtm, CG14014, PNPase, Mpc1, Atat, Ptp4E, sw, schlank, Pex10, CG33229, Dnah3, FBgn0262735, CG8668, Phlpp,
CG12496, CG13813, Ilp6, CG7065, RpS28-like, HGTX, Sys1, Pstk, Nlp, CAH7, CtBP, CG8929, RecQ5, CG10508, RAF2, side-VIII, Muted, JMJD6, wnd, CG15283, Ufd1, GAA1, Muc96D, MetRS, CG12974,
Rtnl2, Fas2, Clic, puc, CG10283, baz, CG4593, mdy, Ugt35C1, Pax, CG4269, cv-2, sv, mub, wap, tilB, Eig71Ek, PRL-1, Ugt35D1, Cyt-b5, Tsp29Fb, Sfp60F, pum, alien, CG31926,
shg, pcs, CG31211, CG1360, dnt, elm, ac, slif, whd, spo, CG17580, srp, Ac3, tei, Wnt2, Cyp6d5, lqf, CG12769, His3.3B, Lapsyn, Taf7, aru, amrt, Act42A, H15,
east, Vps8, CG18048, CG5196, Cdc2rk, dan, Trx2, CG34409, CG5715, mil, Magi, rod, sktl, Gr59c, l(1)sc, ras, CG11825, Acer, nab, CG30015, rho, Alp9, CG3009, FucTA, CG33474,
Lpin, CG13623, AP-2sigma, Prdm13, Nhe2, bnb, dimm, smid, CG11313, CG34353, Cdc37, RpS28a, PolrMT, CG11050, eIF3a, CG17122, Doc1, CG14442, Cpr67Fb, Ugt35A1, CG42488, CG12814, tutl, DAAM, pug,
CG17321, Ppa, CG3014, ppk18, Pgd, vig, heca, M6, CG30380, Gr93d, PolG2, Gprk2, Slip1, Pka-R1, CG8519, CG2157, nsl1, tld, lilli, mars, Ocho, NetB, Taf6, CG42588, CG14478,
CLIP-190, CG10011, Top1, toe, Sec71, CG6362, Jon65Ai, CCT5, cic, laza, PhKgamma, Muc14A, MFS14, Droj2, mRpL39, y, mbt, Acp26Ab, TwdlH, slmo, Tmhs, Rack1, Tis11, CG12896, su(Hw),
nocte, Ibf2, bbg, CG5033, lectin-37Da, pygo, Mondo, Hrb27C, CG42394, D19A, Ror, bowl, CG6683, FBgn0037726, Galk, Dsp1, mthl14, Tsp97E, l(1)G0320, Mco1, SMC5, CG11123, snama, CG18281, Panx,
CG12116, FBgn0005592, LanA, CG9784, FBgn0015541, RYa-R, Su(Tpl), MED27, l(3)87Df, Surf4, CG1785, Polr2J, Mipp2, Elba2, SNCF, Usp20-33, zen, kek1, Polr2C, Moe, Fili, CG3942, CG18132, nito, mRpS18C,
Kebab, CG2865, CG13700, CG3528, twin, Nepl14, hyx, Liprin-alpha, CG13300, RpS15Aa, Nup93-1, Zip99C, Jhbp15, sle, CG6168, blanks, CG32066, Best1, CAH3, mRpL55, CG10939, loj, CG14502, l(2)k05819, Ipp,
Xrp1, SmydA-3, fwd, vnc, CG13384, Mipp1, CG4022, CG14227, Hmgcr, CG11836, ec, ClpP, Elp4, CG4230, CG7079, ais, TAF1C-like, CG16736, phu, CG1074, CG6345, hfw, HmgD, Or42a, CG13630,
Nurf-38, CG7745, FBgn0001981, Pglym78, lncRNA:CR30055, FAM21, Jheh1, lawc, Optix, ZnT77C, sgg, pros, MEP-1, mir-6-3, wbl, crb, CG3301, CG17883, CG13045, vri, Ube4B, Ack, CG32026, Noa36, CG4440,
CG7914, rho-4, Hipk, FBgn0259247, CG3008, msopa, cdi, CG12164, Ir21a, FBgn0010575, CG16959, CG3655, Ugt36A1, nvy, Dtg, lncRNA:CR13130, mas, Caper, CG2889, CG9302, SP1029, Vps45, otp, Flacc, Cln7,
CG7369, Sugb, Ance, Edem2, mir-8, Shc, corn, skd, CG2854, CG3021, Mid1, CG14757, Polr2L, CG32104, CG7071, CG17264, CCT6, Rab23, CG2061, Fs(2)Ket, CG11382, Zn72D, Hel25E, CG31038, Pex11c,
COX4, RpL40, CG8420, wech, CG7271, CG10431, CG33969, Der-1, AnxB11, ths, CG15404, CG42288, Hexo1, CG13252, ova, ctp, CG13216, CG4991, Rsbp15, Dek, CG8788, Vha55, CG31121, CG4911, HDAC4,
G6P, CG15147, SkpF, CG13894, jvl, phtf, beta4GalNAcTB, axo, Edg78E, LManII, daw, trio, FBgn0035987, LanB2, lz, osp, Nemp, CG12321, CG31313, CG6409, rdog, asf1, mir-13b-2, zen2, CG15369,
Rbfox1, Mgat2, Cyp6a23, sas, cyst, CG6497, Mkk4, Kpc2, Pi3K92E, Nepl20, CG7551, jar, Hmt4-20, danr, CG14492, CenG1A, CG17826, gprs, CG5078, CG32199, nop5, CG44774, CG31010, CG15019, Zmynd10,
Suv3, Inx2, CG13086, msb1l, CG13501, dar1, CARPA, CG16813, CG7884, Tret1-1, Sry-alpha, gdl, kek5, tok, sina, Dhc16F, CG7182, CG31681, SP, CG31698, term, CG12065, CG10914, trh, uzip,
bib, amx, CG15170, Pldn, Cul5, CG31200, Prx6b, fz4, homer, Tim17b2, CG8066, hkb, CG11069, CG9328, CG9254, Actn, CG2915, pbl, CG14756, CG15160, rst, flr, Pngl, CG11905, Obp99b,
Stip1, Strn-Mlck, EMC1, CG9514, CG8960, enc, 2mit, CG11414, hydra, CG12986, Muc30E, Edem1, Ufm1, Drak, CG3823, CG3663, CG15118, CG11076, bbx, CG31683, CG42540, CG12744, CG3349, CG34179, CalpA,
Rpt3, dome, ptc, Gld2, Hacd1, Nrt, HIPP1, ND-30, FBgn0037645, Alh, run, CG11791, IntS2, C3G, btn, lok, Zasp66, coro, CG3740, SkpA, CG10510, Ran, Grp170, CG6484, qsm,
CG13872, pdm2, CG3434, for, CG14505, Pex16, CG8119, CG32982, Tsp96F, Fpps, fru, Him, hfp, tra2, dpn, l(3)73Ah, Mvl, CG2145, wrd, CG5103, Chro, FBgn0029128, CheA29a, CG11095, jp,
CG9485, amn, alpha-Man-IIa, pigs, CG45105, CG30389, Hr4, ed, CG6462, insb, sc, CG12099, CG33632, Pat1, CG4218, Graf, CG1910, sni, Cip4, UGP, D, comm, Abd-B, CG32945, pix,
CG13454, CG31272, CG18540, Cf2, Pus10, CG18858, Atg1, CG10466, fan, nesd, CG14339, Svil, drongo, Usp1, CG34279, CG9406, CG33770, Aldh-III, Pten, CG31612, Ucp4C, CG46025, sro, CG6028, pan,
wat, CG4676, Vinc, CG15812, Qsox1, CG14926, Hsc70-4, CheA56a, bnk, CG30334, drk, Rab40, pio, asp, CG13689, CG13712, PIP82, mRpL49, CG10898, ATP8A, Mapmodulin, PIG-Q, babos, CG31800, CG14767,
CG6421, dbr, mtgo, CG4962, CG31301, Ank, Pfdn6, fj, HP6, SNF4Agamma, dve, sky, CG4338, Galphai, snRNP-U1-70K, 5-HT2A, CG9399, CG13428, CG12289, Ssl1, CG11068, CG15478, Ptr, Mppe, Nasp,
AlaRS, E(spl)m4-BFM, mnd, Srp54, Acsl, Pp4-19C, CG15625, Bacc, Fur1, FBgn0000409, iav, ash1, bond, sprt, ebd2, spg, CG32816, drl, vn, grnd, numb, Cdk4, bdg, pzg, Doa,
X11L, Hyls1, tacc, Rab5, Mal-B2, CG13386, dmpd, Bub1, CG4133, CG4069, Hibch, MED8, SC35, Ptp69D, Mgtor, CG1544, Inx3, Pdcd4, tkv, CG6966, Pak, egr, CG12898, Nup98-96, EcR,
mam, lbe, mir-6-1, ssp2, CG42287, CG14891, bap, e(y)3, CR14033, CkIalpha, Sf3a2, Slik, CG6761, Mdr49, Fmr1, Pbp95, drm, Cnot4, upd2, Jhbp14, ex, CG43759, CG42748, Ir60b, Or85f,
CG11629, Rtc1, sdk, RpS30, CG33226, pod1, CG5056, Pk34A, mRpS21, beat-VI, Ankle2, lectin-37Db, tal-2A, Dll, CG9044, eIF1, Diap1, LeuRS-m, caps, mir-1000, Snx17, CG15368, tank, mav, CG42342,
CG1416, Cad74A, PHDP, CG2211, Nulp1, SMSr, CG32772, srw, glec, Coa7, RasGAP1, mthl5, kuk, Dfd, CG12708, Psc, P32, CG15525, Pdss2, eas, GstE14, CG14135, Dhc62B, p115, Mst77F,
Akap200, Poxm, vnd, CG14883, Tak1, CG18536, CG32052, MED31, CG10359, Glut4EF, CG30403, pyr, Dmtn, trbl, CG13921, jet, Jhbp2, thr, Dph1, CG9257, Indy, B4, CG31710, Gp150, Ubc10,
CG32280, OtopLa, Plap, Lrch, CG33641, Ncoa6, B-H2, CG6654, odd, CycE, bard, MED17, Hrb87F, nero, pes, CG33253, Mabi, PPP1R15, CG12177, kdn, CG10469, CG9825, CG8768, CG42489, Vha16-1,
Mcr, CG13016, Amun, abs, 14-3-3epsilon, cindr, jing, yellow-e3, CG12112, CG30062, nonA, CG11608, CG9427, Lk6, CG8541, lov, fne, ZC3H3, tal-AA, Cys, CG18766, nkd, mir-2c, Lmpt, Srp14,
alpha-Man-Ia, CG15099, Ero1L, pelo, eEF1alpha2, CG31279, E2f2, CG15922, tipE, CG11357, chic, Sp1, CheB98a, l(2)k01209, Fitm, pnt, Etl1, CG14687, fy, FBgn0031308, S, Cph, CG32755, CG13177, dpa,
ph-p, CG10527, CG18190, CG30268, CG15601, CG7548, PIG-L, GlyRS, slim, CG12535, CG13962, zf30C, CG17672, Gmap, ubl, nAChRalpha5, Bulli, Gdi, CG32214, CG14111, Krn, Arf4, CRMP, Axn, Wdr37,
out, tara, Blos1, CG34450, wun2, CG33777, CheB42b, Kank, CG3448, kuz, Xbp1, Tango14, cin, MAGE, yki, dpr5, FBgn0250876, gogo, SCAP, CG10151, sfl, didum, Keap1, Tdg, alpha-Est7,
Mkrn1, CtsB, Serinc, Ire1, CG4119, ND-B17.2, CG17977, sll, bnl, inaE, CG11454, E(Pc), r, tadr, CG10731, mnb, ine, Muc18B, CG12134, so, CG1958, Nipped-A, MYPT-75D, Eip63E, Est-6,
CG14711, wake, Ravus, S6k, tapas, mex1, CG15237, CG13029, chif, mir-2a-1, spz3, CG8584, CG5149, vari, bru3, CG9902, Hcf, Ndf, net, slgA, ctrip, kn, CG1344, CG5641, CG32447,
Shrm, CG9997, Hs2st, Obp99a, Psf1, Rpt3R, slp2, Ten-m, CG16952, CG14743, fax, pyx, Osi17, CG9921, SKIP, Cc2d2a, krimp, CG33120, Antp, CG5823, Caf1-180, Rad60, Nup50, CG10000, ck,
FBgn0033359, veil, CG9166, mus304, CG8301, e, CG2004, geko, mEFG1, CG2247, bif, CG42307, Cyp310a1, Pop4, Reph, CG34150, capt, Rtca, dunk, Ppcdc, CG18788, Tm1, CG9467, miple2, Spn85F,
CG32767, CG31635, Vps26, CG14641, rdx, CG5282, ckn, CG10600, Sirt4, CG9205, CG4390, Mob2, Srp68, GABA-B-R1, Nup153, cav, Fam92, neur, ppk5, CG11275, Idh3a, Chd3, Tim9b, Lam, CG2924,
lncRNA:CR32652, Hsl, bun, Desat1, CG5731, MESK2, Agpat3, Npc2b, opa, CG7611, FBgn0019886, CG1103, CG11601, CG3032, CG32486, Mdh1, mRpL19, CG30379, Gpat4, CG11594, DCAF12, Tsp39D, retm, CG8046, g,
spi, zfh2, Syx6, CG14321, ato, Pp2A-29B, Dis3l2, ArfGAP1, Doc2, PolZ2, CG14646, CG18418, Cka, Tre1, FBgn0031781, beat-Ia, rdgC, CG12194, CG16825, Pdk1, Chchd3, Task7, nmo, MFS16, CG31275,
Scr, IPIP, Su(var)2-10, porin, mRpS18B, CG15876, Gr39a, CG7879, CG3097, SppL, gcl, Rbcn-3B, CG6244, Idi, RapGAP1, osy, CG8312, Sin3A, CG30161, wisp, mir-13a, Cpr35B, sala, CG7484, CG15059,
Rad51D, PGRP-SC1b, amos, gt, CG7514, drd, E(spl)m7-HLH, Kdm5, Mes2, CG17660, Vdup1, ath, Rdh, CG16820, CG5245, CG2926, CG10920, CG42671, mth, HIP-R, E(bx), CG12054, PDZ-GEF, CG7560, Ip6k,
Skp2, alpha-Cat, PAPLA1, comm2, Socs16D, Atg13, MESR3, CG11247, Evi5, gus, goe, lama, CBP, Sap130, l(3)05822, CG15429, E(spl)m5-HLH, Mrp4, qua, Rh5, Zip71B, CG17298, Sgsh, tefu, CG31687,
Sgs5bis, Pex3, FBgn0032915, not, FBgn0259234, Ptpmeg, alc, slam, sna, CG4766, Sod3, tey, Pgant4, CG15480, CG4882, Pgam5, pnr, blot, ttk, CG30398, Neu2, Cenp-C, Ect3, kmr, CG4452,
ham, betaTub85D, Septin5, FBgn0004364, Or2a, Lap1, stumps, Mkp3, byn, Polr2I, tal-3A, htl, Adgf-A2, CG5815, Cpr11B, ena, atos, SecS, CG32625, elav, CG12920, spir, mor, Nepl12, CG31809,
CG34448, ATP6AP2, CG2812, CG13711, CG43658, CG32650, shn, CG4049, Gr5a, CG15169, CRIF, DCP2, Miga, CG15756, CG3829, MTA1-like, tna, Calr, CG32454, E(spl)m8-HLH, CG11839, CG14856, mbl, Nek2, mei-P26,
ND-19, Dbx, Ace, CG17078, dlt, CG13716, CG14607, Pef, CG15418, AANATL2, D2hgdh, CG8774, kri, CG8851, Kap3, beat-IIIc, Pabp2, oys, hang, CG11368, Aprt, SdhBL, CG34214, CG32147, scw,
nerfin-1, l(3)psg2, cpa, CG10804, CG18596, mRpL4, CG7251, CG9168, mRF1, Ptp99A, cas, CG13334, CG13226, PlexA, E(spl)malpha-BFM, SP2353, mir-6-2, CG14210, CG15536, CG1271, CG33460, Ir25a, CG2641, U2af50, AnxB9,
CenB1A, Cyp12a4, brk, CG33635, mir-2a-2, tomb, CG15482, stau, CG15020, Sema2a, RpL41, Rpn3, zfh1, insc, Try29F, milt, ND-MNLL, Btk, Glg1, CG13983, Pak3, tsu, RpL32, scyl, ftz,
FBgn0259822, Prosap, upd1, spirit, eIF2Bepsilon, CG5346, FBgn0015393, jbug, ms(3)76Cc, CG11122, CR11023, ana1, Gpdh1, CG32191, Acf, MED6, CG6479, GXIVsPLA2, Sr-CII, Sema1a, Traf4, gcm, Zasp52, His4r, sd,
CG30471, Atg4b, eIF3f2, CG3687, fkh, Trf4-1, Ir68a, dco, GalT1, rt, fred, ND-B15, Jon25Biii, Spn28B, rictor, pico, CG7370, Jhbp1, prtp, CG4455, CG6454, Rcd4, brat, CG42382, CG7252,
CG34008, CG1894, CG34054, CG3634, Hmx, CG3708, Cyp28c1, CG14185, CG15747, aop, Raf, CG11638, RpL13A, be, RhoGAP93B, CG30419, CG4956, pds5, CG14441, CG10479, fend, Asx, CG2082, lncRNA:CR32773, CG2993,
Ntf-2, CdGAPr, Oli, CG12420, RpS8, Efa6, EloA, Lnk, CG31805, CG12725, C15, CG32037, Fcp1, pn, FBgn0050118, dac, Axud1, wntD, Lamp1, ASPP, Myo61F, CG5112, Lasp, CG3386, CG34423,
Su(var)3-7, cad, Dlc90F, Mccc1, CG9426, Delta, gsb-n, rump, fzr, Pur-alpha, Acat1, CG34203, CG5281, Atg101, Obp19c, hh, CG8773, CycB, Spec2, CG2162, CG14182, Taf13, Syt4, PAN3, IFT46,
CG3638, Su(z)2, bsk, CG9801, CG9922, ush, CG33769, E(spl)m2-BFM, CG8236, EloB, hrg, CG12581, CG3625, Gyc76C, T48, KP78a, CG2201, hth, Doc3, BtbVII, ATPsynD, SLIRP2, ktub, Dys, seq,
CG33262, Gr64f, Fbp2, CG8031, TTLL4A, CG32986, CG1316, htk, Dsor1, mir-11, CG12133, RanBPM, Srp19, LPCAT, hbn, stet, fus, RIC-3, ebd1, Slh, FBgn0259195, Corp, CG17207, yellow-g, CG13085,
RhoGAP1A, robo2, CG30340, CG9084, Cp190, lncRNA:CR34044, CG4020, Rm62, ph-d, CG34039, Fbl6, Ptpmeg2, dpr17, NimC3, Prosbeta2, nuf, RN-tre, Hmbs, TM9SF2, CG13049, CG31522, larp, ry, lncRNA:CR42862, put,
Arl4, CG34433, otk2, jtb, CG5535, CG14694, sim, mud, CG2811, tws, SIFaR, l(3)76BDm, CG15728, CG15696, TP53INP, CG17129, AdamTS-B, Nbr, ND-20L, CG3597, Psf2, pyd, FBgn0086901, CG30496, CG33293,
Tti1, Klp67A, CG8112, Gli, t, dnk, dpp, N, tfc, CG15528, Notum, Pep, Toll-6, CG8326, RpL38, CG10383, CG3702, GLS, FBgn0014002, arm, barr, cnn, ttm2, ro, Tpi,
CG11975, pAbp, Bka, sca, St3, hts, Taf3, DPCoAC, CG31606, CycT, Df31, prd, CG8003, Rad23, Dhod, melt, lin-28, LRP1, CG7341, Unc-115a, CG18213, aPKC, Act5C, CG34224, dock,
CG2540, Dhc36C, sisA, tant, Ziz, Esp, Ucp4B, mib2, shep, Kpc1, CG12402, Vps24, Pex14, Zw, SoYb, CG1888, PIG-A, ss, ATPsynC, CG6983, Pino, CG3253, mew, Coq9, CG14406,
Nph, mid, trsn, unc-5, Rgl, CG15141, apt, lili, gro, Pkn, Lmx1a, CG34417, CG14968, CG18661, XNP, slp1, Rpn13, Est-P, CG15514, Fer2LCH, CG12376, CG7920, ZnT63C, FBgn0028519, Kr,
ND-15, Z600, Rab30, CG10222, Dcp-1, ppk8, Polr1A, CG14427, CG10435, FBgn0265434, BomT3, E(var)3-9, Mhcl, CG15535, raskol, PsGEF, emb, raptor, dpr7, Dab, Capr, tup, l(3)neo38, CG7156, CG1324,
CG17600, Brd, Cdep, CG31321, CG7841, CaMKII, egh, CG11018, beta-Spec, mir-2b-1, uif, Dic1, CG2059, Rbp9, Pi3K68D, Frmd5, CG2663, CG14448, HPS4, VhaAC39-2, CG34109, CG13587, CG30105, CG5151, CG16957,
Shaw, CG13392, Blimp-1, Rbcn-3A, Ptp61F, tbrd-2, Ent1, galene, Nep1, CG31523, mrva, RhoGAPp190, CG44838, CG7786, RhoU, frj, Awh, CG15269, smo, Nadk1a, CG13896, CG34149, Obp56e, kay, CR31562,
Adss, VepD, AstA-R1, Cpr64Ac, tsg, slx1, Ranbp16, endos, CG6429, Ugt302C1, CG17030, Ilp4, Pepck2, dally, CG15628, RpS9, CG34338, Set, Bili, CG9777, FBgn0035195, Gapdh2, sob, Cortactin, CG13898,
Had2, spri, Ate1, CG13713, dmrt99B, sano, Nap1, Vps52, dpr1, CG6885, twz, CG12730, CG16926, Qsox2, Gsc, lncRNA:CR34052, twi, CG42238, Trf2, Nab2, CG10467, HmgZ, ana3, CG13667, svp,
CG1896, sut1, Npl4, CG8036, FBgn0086899, SmD2, step, alphaTub84D, Sema1b, promL, REPTOR-BP, siz, Rbf2, FBgn0005630, GAPcenA, psidin, fd102C, FBgn0003887, Psa, aay, toc, Vlet, gw, CG31111, Spt3,
CG8526, mtd, att-ORFB, Rassf, pho, CG14050, Arp53D, Vsx1, Syx8, CheA84a, dnr1, CG9775, msps, Larp4B, stx, Remo, how, Qsox3, sli, knrl, Scsalpha1, mip130, mib1, lectin-21Ca, dikar,
bon, CREG, Su(z)12, CG13954, CG31717, ey, Pex19, fd3F, zpg, sol, Art2, Ubqn, CG7131, Eb1, Ilp3, CG9518, Ih, RnpS1, mtsh, Nplp3, Bx, sn, CG34007, IntS10, CG10035,
cactin, rin, CG6106, mir-308, sesB, CG18585, Rpn9, mof, sad, ringer, FBgn0011241, fog, Sec16, CG7881, mod(mdg4), dib, CG3842, KLHL18, CG43867, CG3511, Mpp6, Jhbp16, AP-1gamma, Polr3B, spoon,
sosie, CG10802, mbc, CG10147, tmod, dup, CG1142, RalGPS, Spag1, Pcif1, nemy, tal-1A, thoc7, MsrA, phyl, crc, Prosalpha6T, Elba1, Trxr1, Spn28Db, CG8281, sp3, CG31370, PH4alphaEFB, ref(2)P,
CG9154, Nepl18, CG6142, halo, Piezo, CG32856, CG33704, Usp10, msi, CG5273, CG4570, Vps50, CG33461, Acbp1, CG4382, nullo, CG1824, Dp, CG31516, Prx6c, Pepck1, CG14915, mir-2b-2, CG12541, FBgn0000054,
Vps15, CG5727, lolal, Scsalpha2, CG1440, RhoGEF2, CG13465, Drat, CG4942, CG15373, CG31886, Prosalpha5, NimC4, gish, CG12863, bgm, strat, grn, mirr, nxf4, Hr39, Ibf1, Pez, CG34117, CG4681,
FBgn0003328, Tps1, pk, Naa30B, pira, CG6650, trn, Abcd3, chn, CoRest, Tom, CG15233, CycA, Saf-B, Rfx, dlp, RpL10, CG10433, Sox14, GstD11, onecut, CG6398, gny, B52, CG42455,
CG15282, l(2)37Bb, Rcd-1, Dhc64C, CG31709, MED10, BNIP3, fs(1)N, CG11456, CG10561, galla-2, RhoGAP18B, CG6674, Vml, Tango5, CG33203, Egfr, Fbxl7, Taf4, ScpX, Asap, CG5116, CG1695, sno, FBgn0267727,
FBgn0037636, Smr, RpS16, Oscillin, CG14330, Glut1, PGAP1, FBgn0261882, luna, Sur-8, Sema2b, CG13217, Ama, tsh, Chpf, CG13784, Pgm2b, CG16815, ci, Snx3, Meics, Cyp316a1, CG31626, tow, Kap-alpha1,
CG15258, insv, qm, Rab21, ITP, Pgm2a, link, wb, CG4660, bocks, Kr-h2, RpS5a, Sf3b6, CG14194, FBXO11, kcc, Csp, RpL21, Nepl7, CR7448, Pink1, nht, gsb, fs(1)h, AMPdeam,
Hrb98DE, CG5194, mus312, bou, FBgn0028665, Rhau, CG16974, CR30279, Tollo, CG4199, HnRNP-K, FBgn0004009, btsz, mura, Ypel, Cyp1, DIP-theta, NAT1, Tnpo, jigr1, CG12868, SmD1, psq, CG7326, CG14683,
wun, erm, CG31265, Mpv17, CG45263, pths, Pka-C1, CG11882, Naa35, Akt, CG11151, mael, CG15128, nub, Oda, Ldh, lab, Ilp7, sgll, L2HGDH, E5, spen, CG34266, Dph4, wmd,
Xe7, Gcn2, klg, Dora, P5cr-2, Mob3, polyph, CG10853, CG14104, Dyrk2, Ocrl, Spt6, Dscam1, Dpit47, Pvr, Apc, frma, Trl, CG34165, FBgn0026370, Kah, CG14506, CG14491, mute, Pka-C3,
Orp8, sstn, Tmep, kis, CG10841, caup, Sou, Dyb, Ccp84Aa, CG15084, CG9297, CG4702, eff, CG17597, CG3270, SoxN, tll, Rpn8, CG11262, PDCD-5, Gr85a, bin3, bora, Smu1, aos,
CG12375, CG10171, Or88a, Rad1, betaTub65B, CG34133, Nin, Ndfip, CSN3, CG9733, CG13096, ovo, CG9281, plx, hid, Smg5, Dad1, Pbp49, CG33679, Arpc5, gdl-ORF39, Ubi-p5E, Pka-C2, Task6, CG4650,
CG9391, Cpr47Eg, ems, Cypl, gb, FER, CG9222, CG17625, CG1677, mgl, sqd, CG5435, Pgant5, Stat92E, CG13653, eIF3l, grh, Muc4B, ghi, CG2217, Ref2, myo, dnc, svr, CG3862,
CG14662, FBgn0013984, PIG-K, TfAP-2, GCC185, Sik3, eIF4A, bi, Atg17, corto, Obp51a, CG42637, stas, Ptx1, rib, pita, omd, CG5895, tou, atk, alpha-Spec, mfas, stg, mtSSB, pdgy,
eloF, Itgbn, CG4045, RhoGEF3, mahe, CG30432, Usp2, CG42266, Ggamma30A, zld, CG2909, CG8952, tsr, CG32243, RpS28b, ATPsynbeta, CG33703, CadN, Cyp4g1, Spn55B, CG1722, fra, sick, CG3473, CG32195,
CG14561, heph, CR31958, Mfe2, CG32163, CG31460, Hat1, CG6700, mEFTs, ND-B17, Hph, Cals, DUBAI, CG12605, CAHbeta, lig, akirin, Mnn1, CG17224, CG43737, Socs36E, CG42542, Crk, CG4025, sm,
CG34136, Syx4, CG5191, CG14712, Smurf, Ars2, CG8870, mRpS6, pit, pxb, SpdS, l(3)04053, ICA69, FBgn0003732, olf413, hrm, Svip, Cog1, wda, Corin, CG8908, CG12158, grp, CG8944, CG13319,
esn, emc, Ant2, ast, Cpr, Bicra, Naprt, SdhAL, CG9287, CG34452, mthl8, Sws1, cact, CG14835, Dgp-1, Scm, Dap160, CG4679, Dnaaf6, VhaM9.7-b, Rpn1, mRpL48, Trm7-32, CG6424, E(spl)mdelta-HLH,
Bsg, Rbsn-5, U2af38, CG15236, lncRNA:CR9162, ken, CG18810, Nf1, AcCoAS, CG3529, CG14626, CG31041, Kaz-m1, CG8006, Fer1HCH, noc, mira, SP1173, GatC, beta'COP, Prp16, cv, kra, Alp10, oaf,
CG42376, meigo, TM4SF, Pus7, CG18507, CG33791, Con, CG5746, CG15772

Targets from modENCODE-24-JAN-11,REDfly-18-JAN-11 (9):
en, abd-A, kni, salm, ko, hry, eve, hb, Ubx

Transcription factor: Kr (Kruppel)
